A compound

[Properties]
Formula: C12H9ClO
Exact mass: 204.0342
Mol weight: 204.65

This compound is 2-Chloro-4-biphenylol.
KEGG compound C14755
Also called: 2-Chloro-4-hydroxybiphenyl

[Cross-references]
PubChem: 17395753
ChEBI: 34268
J-GLOBAL: J542.165I
